Androsterone signalling
Organism: Homo sapiens
Source: CellChatDB v2

Ligand -> receptor pairs (+ joins subunits):
1. Androsterone (made or released through HSD17B6) -> NR1H4 (non-protein signaling)

Ligand-side genes: HSD17B6 (17-beta-hydroxysteroid dehydrogenase type 6)
Receptor genes: NR1H4 (Bile acid receptor)